A KEGG ortholog group

Pathways
* ABC transporters (map02010)

Functional classification
* KEGG Orthology (KO) > Brite Hierarchies > Protein families: signaling and cellular processes > Transporters
* Transporters > ABC transporters, prokaryotic type > ABC-2 type and other transporters > Lipoprotein-releasing transporter

This ortholog is lipoprotein-releasing system ATP-binding protein.
KEGG ortholog K09810
Symbol: lolD
EC: 7.6.2.-

Genes in model organisms
* Escherichia coli K-12 MG1655: lolD
* Pseudomonas aeruginosa PAO1: PA2987

Cross-references
* COG: COG1136
* TC: 3.A.1.125

References
* Yakushi T et al. A new ABC transporter mediating the detachment of lipid-modified proteins from membranes. Nat Cell Biol 2:212-8 (2000) doi:10.1038/35008635
